ZDB-PUB-200506-13 enabled by cul3a Drer
Organism: Danio rerio
Type: Gene Ontology causal activity model
Gene products: brk1, cul3a, nckap1, racgap1, wasf2

Activities:
1. activity of cul3a [mutant phenotype: PMID 32368696]
   is causally upstream of or within heart development [mutant phenotype: PMID 32368696]
2. activity of brk1 [mutant phenotype: PMID 32368696]
   is causally upstream of or within heart development [mutant phenotype: PMID 32368696]
3. activity of racgap1 [mutant phenotype: PMID 32368696]
   is causally upstream of or within heart development [mutant phenotype: PMID 32368696]
4. activity of nckap1 [mutant phenotype: PMID 32368696]
   is causally upstream of or within heart development [mutant phenotype: PMID 32368696]
5. activity of wasf2 [mutant phenotype: PMID 32368696]
   is causally upstream of or within heart development [mutant phenotype: PMID 32368696]